A G-Protein B Subunit, AGB1, Negatively Regulates the ABA Response and Drought Tolerance by Down-Regulating AtMPK6-Related Pathway in Arabidopsis
A G-Protein β Subunit, AGB1, Negatively Regulates the ABA Response and Drought Tolerance by Down-Regulating AtMPK6-Related Pathway in Arabidopsis . Dong-bei Xu, et al. PLoS One. 2015;10(1):e0116385. PMC4312036, F8

AGB1 negatively modulates ABA and drought response in Arabidopsis by down-regulating AtMPK6, AtVIP1 and AtMYB44 cascades and suppresses ABA biosynthesis and proline accumulation through regulating expression of ABA1, ABA2, ProDH and P5CS2. Positive effects are indicated by arrows and bars indicate repression.
